Heme O biosynthesis in Vibrio campbellii (strain ATCC BAA-1116)

Class: Porphyrin-containing compound metabolism

Sub-pathway: heme O from protoheme
Step 1 of 1: Protoheme IX farnesyltransferase 1, gene cyoE1 (VIBHAR_05495), UniProt A7N2M2, EC 2.5.1.141
  heme b + (2E,6E)-farnesyl diphosphate + H2O = Fe(II)-heme o + diphosphate [RHEA:28070]
  Location: Cell inner membrane; Multi-pass membrane protein
  Evidence for the pathway: by sequence model
Step 1 of 1: Protoheme IX farnesyltransferase 2, gene cyoE2 (VIBHAR_06264), UniProt A7N6I9, EC 2.5.1.141
  heme b + (2E,6E)-farnesyl diphosphate + H2O = Fe(II)-heme o + diphosphate [RHEA:28070]
  Location: Cell inner membrane; Multi-pass membrane protein
  Evidence for the pathway: by sequence model
